RPL9A (SGD:S000003115)
Organism: Saccharomyces cerevisiae S288C
Type: Gene Ontology causal activity model

Annotated activities:
- RPL9A acts in cytoplasmic translation [direct assay: PMID 18782943]
- RPL9A has structural constituent of ribosome [direct assay: PMID 18782943]
Other statements:
- RPL9A (part of cytosolic large ribosomal subunit) [direct assay: PMID 18782943]